# Smooth muscle cells
Organism: Homo sapiens
Source: UniProt tissue, tissue

Members (15):
- ADAMTSL3, APELA, ARHGAP42, CAV2, CX3CR1, CYSLTR2, DYNLT1, EIF2AK4, FAT1, KCNA10, MAPKBP1, NEK9, PIK3C2A, PLA2G3, SCN9A